MNXR120808: reaction in the MetaNetX namespace

Reaction: S-adenosyl-L-homocysteine + a [2-O-methyl-alpha-L-fucopyranosyl-(1->3)-alpha-L-rhamnopyranosyl-(1->3)-2-O-methyl-alpha-L-rhamnopyranosyl] dimycocerosyl phenol-phthiocerol + H(+) = S-adenosyl-L-methionine + an [alpha-L-fucopyranosyl-(1->3)-alpha-L-rhamnopyranosyl-(1->3)-2-O-methyl-alpha-L-rhamnopyranosyl] dimycocerosyl phenol-phthiocerol
Mass and charge balanced.
EC numbers: 2.1.1.M14

The same reaction in each source database:
- MetaCyc RXN-17280: S-adenosyl-L-methionine + an [alpha-L-fucopyranosyl-(1->3)-alpha-L-rhamnopyranosyl-(1->3)-2-O-methyl-alpha-L-rhamnopyranosyl] dimycocerosyl phenol-phthiocerol => a [2-O-methyl-alpha-L-fucopyranosyl-(1->3)-alpha-L-rhamnopyranosyl-(1->3)-2-O-methyl-alpha-L-rhamnopyranosyl] dimycocerosyl phenol-phthiocerol + S-adenosyl-L-homocysteine + H+
